EC 3.1.1.106: O-acetyl-ADP-ribose deacetylase

Class: Hydrolases (EC 3.-.-.-) > Acting on ester bonds (EC 3.1.-.-) > Carboxylic ester hydrolases (EC 3.1.1.-)
Reaction catalysed:
- 3''-O-acetyl-ADP-D-ribose + H2O = ADP-D-ribose + acetate + H(+)
- 2''-O-acetyl-ADP-D-ribose + H2O = ADP-D-ribose + acetate + H(+)
Rhea reactions: 2''-O-acetyl-ADP-D-ribose + H2O = ADP-D-ribose + acetate + H(+) (RHEA:57060); 3''-O-acetyl-ADP-D-ribose + H2O = ADP-D-ribose + acetate + H(+) (RHEA:59244)
Comments:
- The enzyme, characterized from the bacterium Escherichia coli and from human cells, removes the acetyl group from either the 2'' or 3'' position of O-acetyl-ADP-ribose, which are formed by the action of EC 2.3.1.286.
- The human enzyme can also remove ADP-D-ribose from phosphorylated double stranded DNA adducts.

Swiss-Prot proteins (25 in 24 organisms):
- Bos taurus (Bovine): MACROD1 (Q2KHU5)
- Citrobacter koseri (strain ATCC BAA-895 / CDC 4225-83 / SGSC4696): ymdB (A8AI35)
- Citrobacter rodentium (strain ICC168) (Citrobacter freundii biotype 4280): ymdB (D2TT52)
- Cronobacter sakazakii (strain ATCC BAA-894) (Enterobacter sakazakii): ymdB (A7MG20)
- Cronobacter turicensis (strain DSM 18703 / CCUG 55852 / LMG 23827 / z3032): ymdB (C9Y0V8)
- Enterobacter cloacae subsp. cloacae (strain ATCC 13047 / DSM 30054 / NBRC 13535 / NCTC 10005 / WDCM 00083 / NCDC 279-56): ymdB (D5CE05)
- Enterobacter sp. (strain 638): ymdB (A4W960)
- Escherichia coli (strain K12): ymdB (P0A8D6)
- Escherichia coli O157:H7: ymdB (P0A8D8)
- Escherichia coli O6:H1 (strain CFT073 / ATCC 700928 / UPEC): ymdB (P0A8D7)
- Escherichia fergusonii (strain ATCC 35469 / DSM 13698 / CCUG 18766 / IAM 14443 / JCM 21226 / LMG 7866 / NBRC 102419 / NCTC 12128 / CDC 0568-73): ymdB (B7LT90)
- Homo sapiens (Human): MACROD1 (Q9BQ69)
- Klebsiella variicola (strain 342) (Klebsiella pneumoniae): ymdB (B5XXK9)
- Klebsiella variicola (strain At-22): ymdB (D3RKJ0)
- Mus musculus (Mouse): Macrod1 (Q922B1)
- Pantoea vagans (strain C9-1) (Pantoea agglomerans (strain C9-1)): ymdB1 (E1SDF1), ymdB2 (E1PL40)
- Rattus norvegicus (Rat): Macrod1 (Q8K4G6)
- Salmonella agona (strain SL483): ymdB (B5F961)
- Salmonella gallinarum (strain 287/91 / NCTC 13346): ymdB (B5RBF3)
- Salmonella newport (strain SL254): ymdB (B4T2X8)
- Salmonella typhi: ymdB (P67342)
- Salmonella typhimurium (strain LT2 / SGSC1412 / ATCC 700720): ymdB (P67341)
- Shigella dysenteriae serotype 1 (strain Sd197): ymdB (Q32E73)
- Shigella flexneri serotype 5b (strain 8401): ymdB (Q0T5Z6)
